BMS1 (SGD:S000006138)
GO-CAM causal activity model. Organism: Saccharomyces cerevisiae S288C.

Annotated activities:
- BMS1 has GTP binding [mutant phenotype: PMID 16307926]
- BMS1 has GTPase activity [mutant phenotype: PMID 16307926]
- BMS1 has U3 snoRNA binding [direct assay: PMID 16307926]
- BMS1 has mRNA binding [high throughput direct assay: PMID 23222640]
- BMS1 acts in endonucleolytic cleavage to generate mature 5'-end of SSU-rRNA from (SSU-rRNA, 5.8S rRNA, LSU-rRNA) [mutant phenotype: PMID 11565749]
- BMS1 acts in endonucleolytic cleavage in 5'-ETS of tricistronic rRNA transcript (SSU-rRNA, 5.8S rRNA, LSU-rRNA) [mutant phenotype: PMID 11565749]
Other statements:
- BMS1 (located in cytoplasm) [direct assay: PMID 10684247]
- BMS1 (located in mitochondrion) [high throughput direct assay: PMID 16823961]
- BMS1 (located in nucleolus) [direct assay: PMID 10684247]
- BMS1 (located in nucleus) [direct assay: PMID 10684247]
- BMS1 (part of 90S preribosome) [high throughput direct assay: PMID 12150911]